Curated chemical-gene interactions, Comparative Toxicogenomics Database
Organism: Pusa sibirica

The compound results in increased activity of protein:
- PPARA (PMID 18504957)

Compound: perfluoro-n-nonanoic acid (MeSH C101816)
